Organism: Mus musculus
Source: PhosphoSitePlus regulatory sites

Modified sites with a known effect (1):
- S147 phosphorylation: QMMLGRSsPSKNYVM | function: molecular association, regulation | protein binding: PIN1 (induced) | PMID 15788397

Protein: Btg2 (BTG anti-proliferation factor 2)
Protein type: Transcription factor
UniProt: Q04211
